Transcription factor: TRIB3 (tribbles pseudokinase 3)
Species: Homo sapiens
Database: CollecTRI
Content: signed transcription factor to target gene interactions collected from curated and text-mined resources

Repressed targets (1):
- ATF4 (activating transcription factor 4): TRRUST; PMID 15781252, 17707795

Targets with no sign in the literature, counted as activated by default (1):
- SMAD3 (SMAD family member 3): TRRUST; PMID 21896644
